Paper: Xtalk: a path-based approach for identifying crosstalk between signaling pathways. Allison N. Tegge, et al. Bioinformatics. 2016 Jan 15;32(2):242-251. PMC4907392
Text mining of the figure suggests these Homo sapiens genes: MAPK14, TGFB1, MAPK12, RELA, RELB, REL, MAPK1, MAPK3, MAPK9, NFKB2, MAPK13, TNF, TGFB2, MAPK10, MAPK11, NFKB1, TGFB3, MAPK8
